# GLP2R
Type: protein
Organism: Homo sapiens
Identifier: O95838
Protein name: Glucagon-like peptide 2 receptor

Targets:
1. GLP2R up-regulates the activity of GNA15 by binding. PMID 37742189, PMID 35302493
2. GLP2R up-regulates the activity of GNAI1 by binding. PMID 35302493
3. GLP2R up-regulates the activity of GNAI2 by binding. PMID 35302493
4. GLP2R up-regulates the activity of GNAO1 by binding. PMID 35302493, PMID 37742189
5. GLP2R up-regulates the activity of GNAS by binding. PMID 37742189, PMID 35302493
6. GLP2R up-regulates the activity of GNAZ by binding. PMID 35302493